A KEGG ortholog group

[Reactions catalysed]
  S-Adenosyl-L-methionine + G(5')pppPur-mRNA + H+ <=> S-Adenosyl-L-homocysteine + m7G(5')pppR-mRNA (R03805)

[Pathways]
  mRNA surveillance pathway (map03015)

[Functional classification]
  KEGG Orthology (KO) > Brite Hierarchies > Protein families: genetic information processing > Messenger RNA biogenesis
  Enzymes > 2. Transferases > 2.1  Transferring one-carbon groups > 2.1.1  Methyltransferases > 2.1.1.56  mRNA (guanine-N7)-methyltransferase
  Messenger RNA biogenesis > Eukaryotic type > mRNA processing factors > 5' end processing > Capping factors

The ortholog described above: mRNA (guanine-N7-)-methyltransferase
KEGG ortholog K00565
Symbol: RNMT
EC: 2.1.1.56

[Genes in model organisms]
  Homo sapiens (human): RNMT
  Mus musculus (house mouse): Rnmt
  Drosophila melanogaster (fruit fly): Rnmt
  Caenorhabditis elegans (nematode): tag-72
  Saccharomyces cerevisiae (budding yeast): ABD1
  Arabidopsis thaliana (thale cress): AT3G20650, AT3G52210
  Rattus norvegicus (rat): Rnmt
  Danio rerio (zebrafish): rnmt
  Schizosaccharomyces pombe (fission yeast): pcm1
  Oryza sativa japonica (Japanese rice): 4330921, OsJ_26261

[Cross-references]
  GO: 0004482

[References]
  Pillutla RC et al. Recombinant human mRNA cap methyltransferase binds capping enzyme/RNA polymerase IIo complexes. J Biol Chem 273:21443-6 (1998) PMID:9705270
